Threonine and Lysine Metabolism in Plasmodium falciparum 3D7
Subsystem of iAM_Pf480, a genome-scale metabolic model of Plasmodium falciparum 3D7. It holds 1 reaction and 2 genes.
The model file names no subsystems; reactions are grouped by the subsystem or pathway that their identifiers have in BiGG, VMH, KEGG or MetaCyc, so a group may be only a fragment of its pathway.

- H+ + L-Lysine => 1,5-Diaminopentane + CO2 in the cytosol. Lysine decarboxylase (EC 4.1.1.18), encoded by PF3D7_0405700 or PF3D7_0413700. Rhea 22353, 22354; KEGG R00462; MetaNetX MNXR101256.

Genes: PF3D7_0405700, PF3D7_0413700